Neurofilament L/M
Type: complex
Organism: Homo sapiens
Identifier: SIGNOR-C207
Members: NEFL, NEFM

Curated causal relations that act on it:
NEFL (Neurofilament light polypeptide) is a component of Neurofilament L/M (complex).
  Evidence (PMID 19468066; Homo sapiens): Neurofilaments are obligate heteropolymers that are minimally comprised of the low molecular neurofilament protein L (NFL) plus the medium and/or high molecular weight proteins neurofilament protein M (NFM) and neurofilament protein H

NEFM (Neurofilament medium polypeptide) is a component of Neurofilament L/M (complex).
  Evidence (PMID 19468066; Homo sapiens): Neurofilaments are obligate heteropolymers that are minimally comprised of the low molecular neurofilament protein L (NFL) plus the medium and/or high molecular weight proteins neurofilament protein M (NFM) and neurofilament protein H